A lipid-related gene of Danio rerio (LIPID MAPS Proteome Database).

Similarity: Belongs to the nuclear hormone receptor family.
Similarity: Contains nuclear receptor DNA-binding domain.
GO function: ligand-activated sequence-specific DNA binding RNA polymerase II transcription factor activity (IEA); sequence-specific DNA binding (IEA); steroid hormone receptor activity (IEA); zinc ion binding (IEA)
GO component: nucleus (IEA)
Domains: Nuclear hormone receptor, ligand-binding; Nuclear hormone receptor, ligand-binding, core; ROR_rcpt; Steroid hormone receptor; Zinc finger, NHR/GATA-type; Zinc finger, nuclear hormone receptor-type

Name of this entry: roraa, RAR-related orphan receptor A, paralog a (Danio rerio).